Candidate Homo sapiens genes, from OCR of the figure and alias matching: PRKACA, MAP2K3, MAP3K20, PRKACG, PRKAR2A, YWHAQ, PRKAR1B, AKAP13, PRKACB, RHOA, PRKAR1A, PRKAR2B

Caption: Model for the AKAP-Lbc·p38α activation complex. AKAP-Lbc assembles a signaling complex that includes the scaffolding protein PKNα as well as MLTK, MKK3, and p38α. The AKAP-Lbc signaling complex is activated in response to α1-AR stimulation through a Gα12-mediated signaling pathway (). Activated AKAP-Lbc promotes the formation of RhoA-GTP, which, in turn, induces the activation of a signaling cascade that includes PKNα, MLTK, MKK3, and p38α. The recruitment of 14-3-3 inhibits AKAP-Lbc Rho-GEF activity (), impairs the interaction between PKNα and AKAP-Lbc, and reduces p38 activation.
Paper: A-Kinase Anchoring Protein (AKAP)-Lbc Anchors a PKN-based Signaling Complex Involved in α1-Adrenergic Receptor-induced p38 Activation. Luca Cariolato, et al. J Biol Chem. 2011 Mar 11;286(10):7925-7937. PMC3048679, FIGURE 9
Pathway figure: The AKAP-Lbc·p38A activation complex
